MNXR123358: reaction in the MetaNetX namespace

Reaction: NADP(+) (MNXM5) + 5-hydroxy-L-lysine residue (MNXM97704) + H2O (WATER) = O2 (MNXM735438) + NADPH (MNXM738702) + [a protein chain elongation factor EF-P]-N-(beta-L-lysyl)-L-lysine34 (MNXM97438)
Not balanced or not checked.
EC numbers: 1.14.13

The same reaction in each source database:
- MetaCyc RXN0-7000: [a protein chain elongation factor EF-P]-N-(beta-L-lysyl)-L-lysine34 + dioxygen + NADPH + H+ => a [protein chain elongation factor EF-P]-N-(beta-lysyl)-5-hydroxy-L-lysine34 + H2O + NADP+
